Curated model of A. baumannii ATCC 19606 (BioModels MODEL2406250008): Phenylalanine metabolism; rn01100 Metabolic pathways
Organism: Acinetobacter baumannii ATCC 19606 = CIP 70.34 = JCM 6841
1 reaction and 1 gene.

reaction | equation | compartment | EC | gene rule | PMID
R01372: Phenylpyruvate:oxygen oxidoreductase (hydroxylating,decarboxylating) | Phenylpyruvate + Oxygen → 2-Hydroxyphenylacetate + CO2 | cytoplasm | 1.13.11.27 | PROKKA_01312 | -